EC 3.1.1.102, mono(ethylene terephthalate) hydrolase (SABIO-RK enzyme)
Class: Hydrolases > Acting on ester bonds > Carboxylic ester hydrolases

Reactions measured:
- H2O + Mono(2-hydroxyethyl) terephthalate <-> Glycol + Terephthalate
- H2O + Bis(2-hydroxyethyl) terephthalate <-> Glycol + Mono(2-hydroxyethyl) terephthalate